Pathway figure: Physiological effects of purinergic receptors in neural and mesenchymal stem cells (MSCs)
Paper: Purinergic signaling: a common pathway for neural and mesenchymal stem cell maintenance and differentiation. Fabio Cavaliere, et al. Front Cell Neurosci. 2015;9:211. PMC4451364, F1
Candidate Homo sapiens genes, from OCR of the figure and alias matching: P2RY13, P2RY1, MSC, P2RX5, P2RX6, P2RX7, P2RY11

Caption: Physiological effects of purinergic receptors in neural and mesenchymal stem cells (MSCs). (A) Proposed model of purinergic receptor action on neurogenesis: ATP, released from astrocytes, and ADP, resulting from ATP hydrolysis, stimulate, respectively, P2X7 and P2Y1 receptors present on neural stem cells (NPCs). The activation of P2Y1 receptor leads to increased proliferation and migration and this effect is counterbalanced by P2X7 activation that decreases proliferation, induces neuronal differentiation, and apoptosis. (B) Osteogenic and adipogenic actions of purinergic receptors present on MSCs : A2B, P2Y13, P2X5, and P2X7 receptors stimulate osteogenesis, while P2X6 and P2Y2 are inhibitory. A2A, P2Y1, P2Y4 and P2Y11 receptors are adipogenic. P2Y11 receptor also induces migration, cytokine release, and proliferation. Proliferation is inhibited by P2Y1 receptor.
